Possible Homo sapiens genes, matched automatically to the figure's text: MAL, APC, PC, CS, FH

Caption: Interleukin (IL)‐13Rα1 in myocardial metabolism. A, Schematic description of the input used to simulate cardiac Il13ra1 −/− metabolism using GSMM. High‐throughput data from cardiac tissue of wild‐type (n=4) and Il13ra1 −/− (n=3) mice, and a GSMM were used as inputs. The iMAT algorithm integrates the gene‐expression data with a genome scale model in order to find a feasible solution space for metabolic flux distribution, thus enabling description of posttranscriptional modifications not shown by gene expression alone. B, Pathway enrichment analysis over the set of common reactions upregulated or downregulated in Il13ra1 −/− cardiac metabolism, computed via hypergeometric test and corrected for multiple hypotheses using a false discovery rate <0.05. C, Guided by changes in gene‐expression iMAT presents an aberrant energy metabolism in Il13ra1‐deficient hearts, consisting of a decrease in glycolysis and tricarboxylic acid cycle, with the upregulation of pyruvate. GSMM, genome scale metabolic modeling; iMAT, integrative metabolic analysis tool; TCA cycle, tricarboxylic acid cycle. Glycolytic metabolites: GLC, glucose; G6P, glucose 6‐phosphate; F6P, fructose 6‐phosphate; FDP, fructose 1,6‐bisphosphate; DHAP, dihydroxyacetone phosphate; G3P, glyceraldehyde 3‐phosphate; 1,3BPG, 1,3 bisphosphoglycerate; 3PG, 3‐phosphoglycerate; 2PG, 2‐phosphoglycerate; PEP, phosphoenolpyruvate; PYR, pyruvate. TCA cycle metabolites: CIT, citrate; ICIT, isocitrate; AKG, α‐ketoglutarate; SUCCOA, succinyl‐CoA; SUC, succinate, FUM, fumarate; MAL, malate; OAA, oxaloacetate. Advance glycosylation end products: MTHGXL, methylglyoxal; LACG, lactoylglutathione; LALD, lactaldehyde.
Paper: New Role for Interleukin‐13 Receptor α1 in Myocardial Homeostasis and Heart Failure. Uri Amit, et al. J Am Heart Assoc. 2017 May;6(5):e005108. PMC5524075, Figure 7
Pathway figure: Interleukin (IL)‐13RA1 in myocardial metabolism
